Pyridoxal 5'-phosphate biosynthesis in Bacillus pumilus (strain SAFR-032)

Class: Cofactor biosynthesis

Member: Pyridoxal 5'-phosphate synthase subunit PdxS, gene pdxS (BPUM_0507), UniProt A8FAD5, EC 4.3.3.6
  aldehydo-D-ribose 5-phosphate + D-glyceraldehyde 3-phosphate + L-glutamine = pyridoxal 5'-phosphate + L-glutamate + phosphate + 3 H2O + H(+) [RHEA:31507]
  Evidence for the pathway: by sequence model
Member: Pyridoxal 5'-phosphate synthase subunit PdxT, gene pdxT (BPUM_0508), UniProt A8FAD6, EC 4.3.3.6, 3.5.1.2
  aldehydo-D-ribose 5-phosphate + D-glyceraldehyde 3-phosphate + L-glutamine = pyridoxal 5'-phosphate + L-glutamate + phosphate + 3 H2O + H(+) [RHEA:31507]
  L-glutamine + H2O = L-glutamate + NH4(+) [RHEA:15889]
  Function: Catalyzes the hydrolysis of glutamine to glutamate and ammonia as part of the biosynthesis of pyridoxal 5'-phosphate. The resulting ammonia molecule is channeled to the active site of PdxS.
  Evidence for the pathway: by sequence model
